Organism: Escherichia coli str. K-12 substr. MG1655
Source: Abasy Atlas

Activated targets (1):
- yhjX (b3547), inner membrane protein - predicted transporter: strong evidence

Regulon: pyrR regulon
Regulator gene: DNA-binding transcriptional activator PyrR
